CDP-diacylglycerol biosynthesis in Pseudomonas fluorescens (strain SBW25)

Class: Phospholipid metabolism

Sub-pathway: CDP-diacylglycerol from sn-glycerol 3-phosphate
Step 1 of 3: Glycerol-3-phosphate acyltransferase, gene plsB (PFLU_1255), UniProt C3K4R1, EC 2.3.1.15
  sn-glycerol 3-phosphate + an acyl-CoA = a 1-acyl-sn-glycero-3-phosphate + CoA [RHEA:15325]
  Location: Cell inner membrane; Peripheral membrane protein; Cytoplasmic side
  Evidence for the pathway: by sequence model
